Pla2g6, phospholipase A2, group VI (Mus musculus)

Lipid-related gene in the LIPID MAPS Proteome Database (LMP000877). Gene ID 53357. UniProt P97819.

Synonyms: BB112799; PNPLA9; iPLA(2)beta; iPLA2; iPLA2beta
Map Location: 15 E1 15
EC Number: 3.1.1.4
Catalytic Activity: Phosphatidylcholine + H(2)O = 1- acylglycerophosphocholine + a carboxylate.
Enzyme Regulation: Inhibited by calcium-activated calmodulin. {ECO:0000250}.
Function: Catalyzes the release of fatty acids from phospholipids. It has been implicated in normal phospholipid remodeling, nitric oxide-induced or vasopressin-induced arachidonic acid release and in leukotriene and prostaglandin production. May participate in fas mediated apoptosis and in regulating transmembrane ion flux in glucose-stimulated B-cells. Has a role in cardiolipin (CL) deacylation. Required for both speed and directionality of monocyte MCP1/CCL2-induced chemotaxis through regulation of F- actin polymerization at the pseudopods (By similarity). {ECO:0000250}.
Similarity: Contains 1 patatin domain. {ECO:0000305}.
Similarity: Contains 7 ANK repeats. {ECO:0000255 PROSITE- ProRule:PRU00023}.
Subcellular Location: Isoform Long: Membrane; Peripheral membrane protein. Note=Recruited to the membrane-enriched pseudopod upon MCP1/CCL2 stimulation in monocytes. {ECO:0000250}.
Subcellular Location: Isoform Short: Cytoplasm.
KEGG pathways: Inflammatory mediator regulation of TRP channels; Ras signaling pathway
GO function: calcium-independent phospholipase A2 activity (IEA)
GO process: cardiolipin biosynthetic process (IEA); chemotaxis (IEA); lipid catabolic process (IEA); maternal process involved in female pregnancy (IEA); memory (IEA); negative regulation of synaptic transmission, glutamatergic (IEA); positive regulation of arachidonic acid secretion (IEA); positive regulation of ceramide biosynthetic process (IEA); positive regulation of cytosolic calcium ion concentration (IEA); positive regulation of exocytosis (IEA); positive regulation of insulin secretion involved in cellular response to glucose stimulus (IEA); positive regulation of protein kinase C signaling (IEA); positive regulation of protein phosphorylation (IEA); positive regulation of release of cytochrome c from mitochondria (IEA); positive regulation of vasodilation (IEA); regulation of store-operated calcium channel activity (IEA); response to endoplasmic reticulum stress (IEA); urinary bladder smooth muscle contraction (IEA)
GO component: cytosol (IEA); membrane (IEA); mitochondrion (IEA)
Domains: Acyl transferase/acyl hydrolase/lysophospholipase; Ankyrin repeat; Ankyrin repeat-containing domain; Patatin/Phospholipase A2-related